A proposed pathway of the NEDD4-mediated EGFR-dependent cell migration
The E3 ubiquitin ligase NEDD4 mediates cell migration signaling of EGFR in lung cancer cells. Genbao Shao, et al. Mol Cancer. 2018;17:24. PMC5817799, F6

A proposed pathway of the NEDD4-mediated EGFR-dependent cell migration. Activated EGFR signaling elevates cytoplasmic calcium level and subsequently activates NEDD4. The activated NEDD4 is recruited to the EGFR endosomal complex and the secretary lysosomal vesicles, where NEDD4 interacts with and ubiquitinates the ESCRT complex to facilitate the engulfment of EGFR into MVB and the secretion of lysosmal cathepsin B to extracellular matrix. The secreted lysosomal cathepsin B hydrolyzes cell matrix/junction proteins and promotes cell migration

Text mining of the figure suggests these Homo sapiens genes: CTSA, CTSB, CTSC, CTSD, CTSE, CTSF, CTSG, CTSH, CTSK, CTSL, CTSO, CTSS, CTSV, CTSW, CTSZ, EGFR, NEDD4
